PAM17 (SGD:S000001773)
GO-CAM causal activity model. Organism: Saccharomyces cerevisiae S288C.

Annotated activities:
- PAM17 acts in protein import into mitochondrial matrix [mutant phenotype: PMID 16107694]
- PAM17 has no recorded molecular function [no data found: GO_REF:0000015]
Other statements:
- PAM17 (located in mitochondrion) [high throughput direct assay: PMID 14576278]
- PAM17 (part of PAM complex, Tim23 associated import motor) [direct assay: PMID 16107694]